Thyroid hormone synthesis, Decreased leads to Thyroxine (T4) in serum, Decreased
Key event relationship 305, AOP-Wiki
Upstream event: Thyroid hormone synthesis, Decreased
Downstream event: Thyroxine (T4) in serum, Decreased

Taxa (evidence): human (high), rat (high), mouse (high), Xenopus laevis (high), zebrafish (low), fathead minnow (low)
Life stages: All life stages (high)
Sex: Male (high), Female (high)

Part of:
- Inhibition of Thyroperoxidase and Subsequent Adverse Neurodevelopmental Outcomes in Mammals (AOP 42)
- Inhibition of Na+/I- symporter (NIS) leads to learning and memory impairment (AOP 54)
- XX Inhibition of Sodium Iodide Symporter and Subsequent Adverse Neurodevelopmental Outcomes in Mammals (AOP 65)
- Inhibition of iodide pump activity leading to follicular cell adenomas and carcinomas (in rat and mouse) (AOP 110)
- Inhibition of thyroid peroxidase leading to follicular cell adenomas and carcinomas (in rat and mouse) (AOP 119)
- Kidney dysfunction by decreased thyroid hormone (AOP 128)
- Sodium Iodide Symporter (NIS) Inhibition and Subsequent Adverse Neurodevelopmental Outcomes in Mammals (AOP 134)
- Thyroperoxidase inhibition leading to increased mortality via reduced anterior swim bladder inflation (AOP 159)
- Thyroperoxidase inhibition leading to altered amphibian metamorphosis (AOP 175)
- Sodium Iodide Symporter (NIS) Inhibition leading to altered amphibian metamorphosis (AOP 176)
- Iodotyrosine deiodinase (IYD) inhibition leading to altered amphibian metamorphosis (AOP 188)
- Pendrin inhibition leading to altered amphibian metamorphosis (AOP 192)
- Dual oxidase (DUOX) inhibition leading to altered amphibian metamorphosis (AOP 193)
- Thyroperoxidase inhibition leading to altered visual function via altered retinal layer structure (AOP 363)
- Thyroperoxidase inhibition leading to altered visual function via decreased eye size (AOP 364)
- Thyroperoxidase inhibition leading to altered visual function via altered photoreceptor patterning (AOP 365)
- Succinate dehydrogenase inhibition leading to increased insulin resistance through reduction in circulating thyroxine (AOP 457)
- AhR activation in the thyroid leading to Subsequent Adverse Neurodevelopmental Outcomes in Mammals (AOP 459)

Description:
Thyroid hormones (THs), thyroxine (T4) and triiodothyronine (T3) are synthesized by NIS and TPO in the thyroid gland as iodinated thyroglobulin (Tg) and stored in the colloid of thyroid follicles across vertebrates. Secretion from the follicle into serum is a multi-step process. The first involves thyroid stimulating hormone (TSH) stimulation of the separation of the peptide linkage between Tg and TH. The next steps involve endocytosis of colloid, fusion of the endosome with the basolateral membrane of the thyrocyte, and finally release of TH into blood. More detailed descriptions of this process can be found in reviews by Braverman and Utiger (2012) and Zoeller et al. (2007).

Weight of evidence:
The weight of evidence linking these two KEs of decreased TH synthesis and decreased T4 in serum is strong. It is commonly accepted dogma that decreased synthesis in the thyroid gland will result in decreased circulating TH (serum T4).

Biological plausibility:
The biological relationship between two KEs in this KER is well understood and documented fact within the scientific community.

Empirical evidence:
It is widely accepted that TPO inhibition leads to declines in serum T4 levels in adult mammals. This is due to the fact that the sole source for circulating T4 derives from hormone synthesis in the thyroid gland. Indeed, it has been known for decades that insufficient dietary iodine will lead to decreased serum TH concentrations due to inadequate synthesis. Strong qualitative and quantitative relationships exist between reduced TH synthesis and reduced serum T4 (Ekerot et al., 2013; Degon et al., 2008; Cooper et al., 1982; 1983; Leonard et al., 2016; Zoeller and Tan, 2007). There is more limited evidence supporting the relationship between decreased TH synthesis and lowered circulating hormone levels during development. Lu and Anderson (1994) followed the time course of TH synthesis, measured as thyroxine secretion rate, in non-treated pregnant rats and correlated it with serum T4 levels. Modeling of TH in the rat fetus demonstrates the quantitative relationship between TH synthesis and serum T4 concentrations (Hassan et al., 2017, 2020; Handa et al., 2021). Furthermore, a wide variety of drugs and chemicals that inhibit TPO are known to result in decreased release of TH from the thyroid gland, as well as decreased circulating TH concentrations. This is evidenced by a very large number of studies that employed a wide variety of techniques, including thyroid gland explant cultures, tracing organification of 131-I and in vivo treatment of a variety of animal species with known TPO inhibitors (King and May,1984; Atterwill et al., 1990; Brown et al., 1986; Brucker-Davis, 1998; Haselman et al., 2020; Hornung et al., 2010; Hurley et al., 1998; Kohrle, 2008; Tietge et al., 2010).
Additionally, evidence is available from studies investigating responses to TPO inhibitors in fish. For example, Stinckens et al. (2020) showed reduced whole body T4 concentrations in zebrafish larvae exposed to 50 or 100 mg/L methimazole, a potent TPO inhibitor, from immediately after fertilization until 21 or 32 days of age. Exposure to 37 or 111 mg/L propylthiouracil also reduced T4 levels after exposure up to 14, 21 and 32 days in the same study. Walter et al. (2019) showed that propylthiouracil had no effect on T4 levels in 24h old zebrafish, but decreased T4 levels of 72h old zebrafish. This difference is probably due to the onset of embryonic TH production between the age of 24 and 72 hours (Opitz et al., 2011). Stinckens et al. (2016) showed that exposure to 2-mercaptobenzothiazole (MBT), an environmentally relevant TPO inhibitor, decreased whole body T4 levels in continuously exposed 5 and 32 day old zebrafish larvae. Several other studies have also shown that chemically induced Inhibition of TPO results in reduced TH synthesis in zebrafish (Van der Ven et al., 2006; Raldua and Babin, 2009; Liu et al., 2011; Thienpont et al., 2011; Rehberger et al., 2018). A high concentration of MBT also decreased whole body T4 levels in 6 day old fathead minnows, but recovery was observed at the age of 21 days although the fish were kept in the exposure medium (Nelson et al., 2016). Crane et al. (2006) showed decreased T4 levels in 28 day old fathead minnows continuously exposed to 32 or 100 µg/L methimazole.
Temporal Evidence: In mammals, the temporal nature of this KER is applicable to all life stages, including development (Seed et al., 2005). There are currently no studies that measured both TPO synthesis and TH production during development. However, the impact of decreased TH synthesis on serum hormones is similar across all ages in mammals. Good evidence for the temporal relationship comes from thyroid system modeling of the impacts of iodine deficiency and NIS inhibition (e.g., Degon et al., 2008; Fisher et al., 2013). In addition, recovery experiments have demonstrated that serum thyroid hormones recovered in athyroid mice following grafting of in-vitro derived follicles (Antonica et al., 2012).
In Xenopus, it has been shown that depression of TH synthesis in the thyroid gland precedes depression of circulating TH within 7 days of exposure during pro-metamorphosis (Haselman et al., 2020).
In oviparous fish such as zebrafish and fathead minnow, the nature of this KER depends on the life stage since the earliest stages of embryonic development rely on maternal THs transferred to the eggs. Embryonic TH synthesis is activated later during embryo-larval development. (See Domain of applicability)
Dose-response Evidence: Dose-response data is lacking from studies that include concurrent measures of both TH synthesis and serum TH concentrations. However, data is available demonstrating correlations between thyroidal TH and serum TH concentrations during gestation and lactation during development (Gilbert et al., 2013). This data was used to develop a rat quantitative biologically-based dose-response model for iodine deficiency (Fisher et al., 2013). In Xenopus, dose-responses were demonstrated in both thyroidal T4 and circulating T4 following exposure to three TPO inhibitors (Haselman et al., 2020).

Uncertainties and inconsistencies:
There are no inconsistencies in this KER, but there are some uncertainties. The first uncertainty stems from the paucity of data for quantitative modeling of the relationship between the degree of synthesis decrease and resulting changes in circulating T4 concentrations. In addition, most of the data supporting this KER comes from inhibition of TPO, and there are a number of other processes (e.g., endocytosis, lysosomal fusion, basolateral fusion and release) that are not as well studied.
For example, Kim et al. (2015) investigated the adverse effects of Triphenyl phosphate (TPP), a substance that disrupts the thyroid system. Therefore, Rat pituitary (GH3) and thyroid follicular cell lines (FRTL-5) were studied. In the GH3 cells, TPP led to an upregulation of the expression of important thyroid genes (tsh, tr alpha and tr beta) while T3, a positive control, downregulated the expression of these genes. In FRTL-5 cells, the expression of nis and tpo genes was significantly upregulated, suggesting that TPP stimulates TH synthesis in the thyroid gland.
In zebrafish larvae at the age of 7 days post-fertilisation (dpf), TPP exposure resulted in a significant increase in T3 and T4 concentrations and the expression of genes involved in thyroid hormone synthesis. Exposure to TPP also significantly regulated the expression of genes involved in the metabolism (dio1), transport (ttr) and excretion (ugt1ab) of THs. The down-regulation of the crh and tsh genes in the zebrafish larvae suggests the activation of a central regulatory feedback mechanism that is triggered by the increased T3 levels in vivo. Taken together, these observations indicate that TPP increases TH concentrations in early life stages of zebrafish by disrupting central regulatory and hormone synthesis pathways.

Known modulating factors:
During Xenopus metamorphosis, circulating T4 steadily increases to peak levels at metamorphic climax. Therefore, during Xenopus metamorphosis, this KER is operable at an increased rate as compared to a system that is maintaining steady circulating T4 levels through homeostatic control. In this case, developmental status is a modulating factor for the rates and trajectories of these KEs.

Quantitative understanding:
In rats, Hassan et al. (2020) demonstrated in vitro: ex vivo correlations of TPO inhibition using PTU and MMI and constructed a quantitative model relating level of TPO inhibition with changes in circulating T4 levels. They determined that 30% inhibition of TPO was sufficient to decrease circulating T4 levels by 20%. This is further supported by studies of Hassan et al. (2017) and Handa et al. (2021)
In Xenopus, Haselman et al. (2020) collected temporal and dose-response data for both thyroidal and circulating T4 which showed strong qualitative concordance of the response-response relationship. A quantitative relationship exists there in, but is yet to be demonstrated mathematically in this species.

Response-response relationship:
Fisher et al. (2013) published a quantitative biologically-based dose-response model for iodine deficiency in the rat. This model provides quantitative relationships for thyroidal T4 synthesis (iodine organification) and predictions of serum T4 concentrations in developing rats. There are other computational models that include thyroid hormone synthesis. Ekerot et al. (2012) modeled TPO, T3, T4 and TSH in dogs and humans based on exposure to myeloperoxidase inhibitors that also inhibit TPO. This model was recently adapted for rats(Leonard et al., 2016) and Hassan et al (2017) have extended it to include the pregnant rat dam in response to TPO inhibition induced by PTU. While the original model predicted serum TH and TSH levels as a function of oral dose, it was not used to explicitly predict the relationship between serum hormones and TPO inhibition, or TH synthesis. Leonard et al. (2016) recently incorporated TPO inhibition into the model. Degon et al (2008) developed a human thyroid model that includes TPO, but does not make quantitative prediction of organification changes due to inhibition of the TPO enzyme. Further empirical support for the response-response relationship has been demonstrated in the amphibian model, Xenopus laevis, exposed to TPO inhibitors during pro-metamorphosis (Haselman et al., 2020) wherein temporal profiles were measured for both thyroidal and circulating T4.

Time scale:
Given that the thyroid gland contains follicular lumen space filled with stored thyroglobulin/T4, complete inhibition of thyroid hormone synthesis at a given point in time will not result in an instantaneous decrease in circulating T4. The system will be capable of maintaining sufficient circulating T4 levels until the gland stores are depleted. The time it takes to deplete stored hormone will greatly depend on species, developmental status and numerous other factors.
In Xenopus, Haselman et al. (2020) demonstrated an approximately 5 day difference between a significant decrease in thyroidal T4 preceding a significant decrease in circulating T4 while exposed to a potent TPO inhibitor (MMI) continuously during pro-metamorphosis.

Feedback loops:
This KER is entirely influenced by the feedback loop between circulating T4 originating from the thyroid gland and circulating TSH originating from the pituitary. Intermediate biochemical processes exist within the hypothalamus to affirm feedback and coordinately release TSH from the pituitary. However, quantitative representations of these feedback processes are limited to models discussed previously.
In Xenopus, circulating levels of T4 increase through pro-metamorphosis indicating a "release" of feedback to allow circulating levels of T4 to increase and drive metamorphic changes (Sternberg et al., 2011). This provides evidence that homeostatic control of feedback can be developmentally dependent, and likely species dependent.

Taxonomic applicability:
Taxonomic: This KER is plausibly applicable across vertebrates. While a majority of the empirical evidence comes from work with laboratory rodents, there is a large amount of supporting data from humans (with anti-hyperthyroidism drugs including propylthiouracil and methimazole), some amphibian species (e.g., frog), fish species (e.g., zebrafish and fathead minnow), and some avian species (e.g, chicken). The following are samples from a large literature that supports this concept: Cooper et al. (1982; 1983); Hornung et al. (2010); Van Herck et al. (2013); Paul et al. (2013); Nelson et al. (2016); Alexander et al. (2017); Stinckens et al. (2020).
Life stage: Applicability to certain life stages may depend on the species and their dependence on maternally transferred thyroid hormones (TH) during the earliest phases of development. The earliest life stages of teleost fish rely on maternally transferred THs to regulate certain developmental processes until embryonic TH synthesis is active (Power et al., 2001). As a result, TPO inhibition is not expected to decrease TH synthesis during these earliest stages of development. In zebrafish, Opitz et al. (2011) showed the formation of a first thyroid follicle at 55 hours post fertilization (hpf), Chang et al. (2012) showed a first significant TH increase at 120 hpf and Walter et al. (2019) showed clear TH production already at 72 hpf but did not analyse time points between 24 and 72 hpf. In fathead minnows, a significant increase of whole body TH levels was already observed between 1 and 2 dpf, which corresponds to the appearance of the thyroid anlage at 35 hpf prior to the first observation of thyroid follicles at 58 hpf (Wabuke-Bunoti and Firling, 1983). It is still uncertain when exactly embryonic TH synthesis is activated and how this determines sensitivity to TH system disruptors.
Sex: The KE is plausibly applicable to both sexes. Thyroid hormones are essential in both sexes and the components of the HPT-axis are identical in both sexes. There can however be sex-dependent differences in the sensitivity to the disruption of thyroid hormone levels and the magnitude of the response. In humans, females appear more susceptible to hypothyroidism compared to males when exposed to certain halogenated chemicals (Hernandez‐Mariano et al., 2017; Webster et al., 2014). In adult zebrafish, Liu et al. (2019) showed sex-dependent changes in thyroid hormone levels and mRNA expression of regulatory genes including corticotropin releasing hormone (crh), thyroid stimulating hormone (tsh) and deiodinase 2 after exposure to organophosphate flame retardants. The underlying mechanism of any sex-related differences remains unclear.

References:
Alexander EK, Pearce EN, Brent GA, Brown RS, Chen H, Dosiou C, Grobman WA, Laurberg P, Lazarus JH, Mandel SJ, Peeters RP, Sullivan S. 2017 Guidelines of the American Thyroid Association for the Diagnosis and Management of Thyroid Disease During Pregnancy and the Postpartum. Thyroid. 2017 Mar;27(3):315-389.
Antonica F, Kasprzyk DF, Opitz R, Iacovino M, Liao XH, Dumitrescu AM, Refetoff S, Peremans K, Manto M, Kyba M, Costagliola S. Generation of functional thyroid from embryonic stem cells. Nature. 2012 491(7422):66-71.
Atterwill CK, Fowler KF. A comparison of cultured rat FRTL-5 and porcine thyroid cells for predicting the thyroid toxicity of xenobiotics. Toxicol In Vitro. 1990. 4(4-5):369-74.
Braverman, L.E. and Utiger, R.D. (2012). Werner and Ingbar's The Thyroid: A Fundamental and Clinical Text (10 ed.). Philadelphia, PA: Lippincott Williams & Wilkins. pp. 775-786. ISBN 978-1451120639.
Brown CG, Fowler KL, Nicholls PJ, Atterwill C. Assessment of thyrotoxicity using in vitro cell culture systems. Food Chem Toxicol. 1986 24(6-7):557-62.
Brucker-Davis F. Effects of environmental synthetic chemicals on thyroid function. Thyroid. 1998 8(9):827-56.
Chang J, Wang M, Gui W, Zhao Y, Yu L, Zhu G. 2012. Changes in thyroid hormone levels during zebrafish development. Zoological Science. 29(3):181-184.
Cooper DS, Kieffer JD, Halpern R, Saxe V, Mover H, Maloof F, Ridgway EC (1983) Propylthiouracil (PTU) pharmacology in the rat. II. Effects of PTU on thyroid function. Endocrinology 113:921-928.
Cooper DS, Saxe VC, Meskell M, Maloof F, Ridgway EC.Acute effects of propylthiouracil (PTU) on thyroidal iodide organification and peripheral iodothyronine deiodination: correlation with serum PTU levels measured by radioimmunoassay. J Clin Endocrinol Metab. 1982 54(1):101-7.
Crane HM, Pickford DB, Hutchinson TH, Brown JA. 2006. The effects of methimazole on development of the fathead minnow, pimephales promelas, from embryo to adult. Toxicological Sciences. 93(2):278-285.
Degon, M., Chipkin, S.R., Hollot, C.V., Zoeller, R.T., and Chait, Y. (2008). A computational model of the human thyroid. Mathematical Biosciences 212, 22–53
Ekerot P, Ferguson D, Glämsta EL, Nilsson LB, Andersson H, Rosqvist S, Visser SA. Systems pharmacology modeling of drug-induced modulation of thyroid hormones in dogs and translation to human. Pharm Res. 2013 30(6):1513-24.
Fisher JW, Li S, Crofton K, Zoeller RT, McLanahan ED, Lumen A, Gilbert ME. Evaluation of iodide deficiency in the lactating rat and pup using a biologically based dose-response model. Toxicol Sci. 2013 132(1):75-86.
Gilbert ME, Hedge JM, Valentín-Blasini L, Blount BC, Kannan K, Tietge J, Zoeller RT, Crofton KM, Jarrett JM, Fisher JW. An animal model of marginal iodine deficiency during development: the thyroid axis and neurodevelopmental outcome. Toxicol Sci. 2013 132(1):177-95.
Handa S, Hassan I, Gilbert M, El-Masri H. 2021. Mechanistic Computational Model for Extrapolating In Vitro Thyroid Peroxidase (TPO) Inhibition Data to Predict Serum Thyroid Hormone Levels in Rats. Toxicological Sciences 183(1):36-48.
Haselman, J.T., Olker, J.H., Kosian, P.A., Korte, J.J., Swintek, J.A., Denny, J.S., Nichols, J.W., Tietge, J.E., Hornung, M.W. and Degitz, S.J., 2020. Targeted pathway-based in vivo testing using thyroperoxidase inhibition to evaluate plasma thyroxine as a surrogate metric of metamorphic success in model amphibian Xenopus laevis. Toxicological Sciences, 175(2), pp.236-250.
Hassan, I, El-Masri, H., Kosian, PA, Ford, J, Degitz, SJ and Gilbert, ME. Quantitative Adverse Outcome Pathway for Neurodevelopmental Effects of Thyroid Peroxidase-Induced Thyroid Hormone Synthesis Inhibition. Toxicol Sci. 2017 Nov 1;160(1):57-73
Hassan, I., El-Masri, H., Ford, J., Brennan, A., Handa, S., Paul Friedman, K. and Gilbert, M.E., 2020. Extrapolating in vitro screening assay data for thyroperoxidase inhibition to predict serum thyroid hormones in the rat. Toxicological Sciences, 173(2), pp.280-292.
Hernandez-Mariano JA, Torres-Sanchez L, Bassol-Mayagoitia S, Escamilla-Nunez M, Cebrian ME, Villeda-Gutierrez EA, Lopez-Rodriguez G, Felix-Arellano EE, Blanco-Munoz J. 2017. Effect of exposure to p,p '-dde during the first half of pregnancy in the maternal thyroid profile of female residents in a mexican floriculture area. Environmental Research. 156:597-604.
Hornung MW, Degitz SJ, Korte LM, Olson JM, Kosian PA, Linnum AL, Tietge JE. Inhibition of thyroid hormone release from cultured amphibian thyroid glands by methimazole, 6-propylthiouracil, and perchlorate. Toxicol Sci. 2010 118(1):42-51.
Hurley PM. Mode of carcinogenic action of pesticides inducing thyroid follicular cell tumors in rodents. Environ Health Perspect. 1998 106(8):437-45.
Kim, S., Jung, J., Lee, I., Jung, D., Youn, H., & Choi, K. (2015). Thyroid disruption by triphenyl phosphate, an organophosphate flame retardant, in zebrafish (Danio rerio) embryos/larvae, and in GH3 and FRTL-5 cell lines. Aquatic Toxicology, 160, 188–196. https://doi.org/10.1016/j.aquatox.2015.01.016
King DB, May JD. Thyroidal influence on body growth. J Exp Zool. 1984 Dec;232(3):453-60.
Köhrle J. Environment and endocrinology: the case of thyroidology. Ann Endocrinol (Paris). 2008 69(2):116-22.
Leonard JA, Tan YM, Gilbert M, Isaacs K, El-Masri H. Estimating margin of exposure to thyroid peroxidase inhibitors using high-throughput in vitro data, high-throughput exposure modeling, and physiologically based pharmacokinetic/pharmacodynamic modeling. Toxicol Sci. 2016 151(1):57-70.
Liu CS, Zhang XW, Deng J, Hecker M, Al-Khedhairy A, Giesy JP, Zhou BS. 2011. Effects of prochloraz or propylthiouracil on the cross-talk between the hpg, hpa, and hpt axes in zebrafish. Environmental Science & Technology. 45(2):769-775.
Liu XS, Cai Y, Wang Y, Xu SH, Ji K, Choi K. 2019. Effects of tris(1,3-dichloro-2-propyl) phosphate (tdcpp) and triphenyl phosphate (tpp) on sex-dependent alterations of thyroid hormones in adult zebrafish. Ecotoxicology and Environmental Safety. 170:25-32.
Lu, M-H, and Anderson, RR. Thyroxine secretion rats during pregnancy in the rat. Endo Res. 1994. 20(4):343-364.
Nelson K, Schroeder A, Ankley G, Blackwell B, Blanksma C, Degitz S, Flynn K, Jensen K, Johnson R, Kahl M et al. 2016. Impaired anterior swim bladder inflation following exposure to the thyroid peroxidase inhibitor 2-mercaptobenzothiazole part i: Fathead minnow. Aquatic Toxicology. 173:192-203.
Opitz R, Maquet E, Zoenen M, Dadhich R, Costagliola S. 2011. Tsh receptor function is required for normal thyroid differentiation in zebrafish. Molecular Endocrinology. 25(9):1579-1599.
Paul KB, Hedge JM, Macherla C, Filer DL, Burgess E, Simmons SO, Crofton KM, Hornung MW. Cross-species analysis of thyroperoxidase inhibition by xenobiotics demonstrates conservation of response between pig and rat. Toxicology. 2013. 312:97-107.
Power DM, Llewellyn L, Faustino M, Nowell MA, Bjornsson BT, Einarsdottir IE, Canario AV, Sweeney GE. 2001. Thyroid hormones in growth and development of fish. Comp Biochem Physiol C Toxicol Pharmacol. 130(4):447-459.
Raldua D, Babin PJ. 2009. Simple, rapid zebrafish larva bioassay for assessing the potential of chemical pollutants and drugs to disrupt thyroid gland function. Environmental Science & Technology. 43(17):6844-6850.
Rehberger K, Baumann L, Hecker M, Braunbeck T. 2018. Intrafollicular thyroid hormone staining in whole-mount zebrafish (danio rerio) embryos for the detection of thyroid hormone synthesis disruption. Fish Physiology and Biochemistry. 44(3):997-1010.
Sternberg, R.M., Thoemke, K.R., Korte, J.J., Moen, S.M., Olson, J.M., Korte, L., Tietge, J.E. and Degitz Jr, S.J., 2011. Control of pituitary thyroid-stimulating hormone synthesis and secretion by thyroid hormones during Xenopus metamorphosis. General and comparative endocrinology, 173(3), pp.428-437.
Stinckens E, Vergauwen L, Blackwell BR, Anldey GT, Villeneuve DL, Knapen D. 2020. Effect of thyroperoxidase and deiodinase inhibition on anterior swim bladder inflation in the zebrafish. Environmental Science & Technology. 54(10):6213-6223.
Stinckens E, Vergauwen L, Schroeder A, Maho W, Blackwell B, Witters H, Blust R, Ankley G, Covaci A, Villeneuve D et al. 2016. Impaired anterior swim bladder inflation following exposure to the thyroid peroxidase inhibitor 2-mercaptobenzothiazole part ii: Zebrafish. Aquatic Toxicology. 173:204-217.
Thienpont B, Tingaud-Sequeira A, Prats E, Barata C, Babin PJ, Raldua D. 2011. Zebrafish eleutheroembryos provide a suitable vertebrate model for screening chemicals that impair thyroid hormone synthesis. Environmental Science & Technology. 45(17):7525-7532.
Tietge, J.E., Butterworth, B.C., Haselman, J.T., Holcombe, G.W., Hornung, M.W., Korte, J.J., Kosian, P.A., Wolfe, M. and Degitz, S.J., 2010. Early temporal effects of three thyroid hormone synthesis inhibitors in Xenopus laevis. Aquatic Toxicology, 98(1), pp.44-50.
van der Ven LTM, van den Brandhof EJ, Vos JH, Power DM, Wester PW. 2006. Effects of the antithyroid agent propylthiouracil in a partial life cycle assay with zebrafish. Environmental Science & Technology. 40(1):74-81.
Van Herck SL, Geysens S, Delbaere J, Darras VM. Regulators of thyroid hormone availability and action in embryonic chicken brain development. Gen Comp Endocrinol. 2013. 190:96-104.
Wabukebunoti MAN, Firling CE. 1983. The prehatching development of the thyroid-gland of the fathead minnow, pimephales-promelas (rafinesque). General and Comparative Endocrinology. 49(2):320-331.
Walter KM, Miller GW, Chen XP, Yaghoobi B, Puschner B, Lein PJ. 2019. Effects of thyroid hormone disruption on the ontogenetic expression of thyroid hormone signaling genes in developing zebrafish (danio rerio). General and Comparative Endocrinology. 272:20-32.
Webster GM, Venners SA, Mattman A, Martin JW. 2014. Associations between perfluoroalkyl acids (pfass) and maternal thyroid hormones in early pregnancy: A population-based cohort study. Environmental Research. 133:338-347.
Zoeller, R. T., Tan, S. W., and Tyl, R. W. (2007). General background on the hypothalamic-pituitary-thyroid (HPT) axis. Critical reviews in toxicology 37(1-2), 11-53.